A biochemical reaction

Equation:
Phosphoenolpyruvate + Glycerone <=> Pyruvate + Glycerone phosphate

Compounds:
- Pyruvate (C00022, C3H4O3)
- Phosphoenolpyruvate (C00074, C3H5O6P)
- Glycerone phosphate (C00111, C3H7O6P)
- Glycerone (C00184, C3H6O3)

Substrate-product pairs:
- Pyruvate / Phosphoenolpyruvate (RC00015)
- Glycerone phosphate / Glycerone (RC00017)

Pathways:
- Glycerolipid metabolism (map00561)
- Metabolic pathways (map01100)
- Biosynthesis of secondary metabolites (map01110)

This reaction is phosphoenolpyruvate:glycerone phosphotransferase.
KEGG reaction R01012

Enzymes:
- phosphoenolpyruvate---glycerone phosphotransferase (EC 2.7.1.121)

Orthologs:
- phosphoenolpyruvate---glycerone phosphotransferase subunit DhaK (dhaK, K05878): E. coli dhaK
- phosphoenolpyruvate---glycerone phosphotransferase subunit DhaL (dhaL, K05879): E. coli dhaL
- phosphoenolpyruvate---glycerone phosphotransferase subunit DhaM (dhaM, K05881): E. coli dhaM

Cross-references:
- RHEA: 18384
